Curated chemical-gene interactions, Comparative Toxicogenomics Database
Organism: Homo sapiens

Effects on cell and tissue processes:
- the compound results in decreased cellular metabolic process, in Epithelium, Cell Line, Tumor (PMID 28960945)

Compound: TIC10 compound (MeSH C585684)
